11H-14,15-EETA
KEGG compound C14813
Also called: 11-Hydroxy-14,15-EETA; 11-Hydroxy-14,15-epoxyeicosatrienoic acid; (5Z,8Z,12E)-14,15-Epoxy-11-hydroxyeicosa-5,8,12-trienoic acid; (5Z,8Z,12E)-14,15-Epoxy-11-hydroxyicosa-5,8,12-trienoic acid

Properties
  Formula: C20H32O4
  Exact mass: 336.2301
  Mol weight: 336.46

Reactions
  15(S)-HPETE <=> 11H-14,15-EETA (R07043, EC 1.14.14.1)
  11H-14,15-EETA + H2O <=> 11,14,15-THETA (R07045, EC 1.14.14.1)

Pathways
  Arachidonic acid metabolism (map00590)
  Metabolic pathways (map01100)

Classification
  Lipids > FA  Fatty acyls > FA03 Eicosanoids > FA0308 Epoxyeicosatrienoic acids

Cross-references
  PubChem: 17395811
  LIPIDMAPS: LMFA03080008
  NIKKAJI: J1.034.925G
